EC 2.7.1.56: 1-phosphofructokinase (BRENDA)
Reaction: ATP + D-Fructose 1-phosphate = ADP + D-fructose 1,6-bisphosphate
Class: Transferases > Transferring phosphorus-containing groups > Phosphotransferases with an alcohol group as acceptor
Synonyms: 1-PFK, 1PFK, D-fructose-1-phosphate kinase, FruC, fructose 1-phosphate kinase, fructose-1-phosphate kinase, kinase, 1-phosphofructo- (phosphorylating), PFK, PFK-1, PFK1, PFK2, pfkB, phosphofructokinase 1, phosphofructokinase-1
BRENDA pathways: degradation of hexoses; degradation of sugar alcohols; metabolism of disaccharids
KEGG pathways: Fructose and mannose metabolism; Galactose metabolism
MetaCyc pathways: D-galactosamine and N-acetyl-D-galactosamine degradation; N-acetyl-D-galactosamine degradation; fructose degradation; galactitol degradation; lactose and galactose degradation I

Sapico, V.; Anderson, R.L. D-fructose 1-phosphate kinase and D-fructose 6-phosphate kinase from Aerobacter aerogenes. A comparative study of regulatory properties (1969), J. Biol. Chem., 244, 6280-6288.
Organisms: Klebsiella aerogenes
Protein: wild-type strain PRL-R3
Substrates and products: ATP + D-fructose 1-phosphate -> ADP + D-fructose 1,6-bisphosphate (no activity with D-fructose 6-phosphate); ATP + D-fructose 1-phosphate -> ADP + D-fructose 1,6-bisphosphate (no activity with D-glucose 6-phosphate, D-glucose 1-phosphate); ATP + D-fructose 1-phosphate -> ADP + D-fructose 1,6-bisphosphate (specific for D-fructose 1-phosphate, no activity with L-fructose 1-phosphate, D-fructose, D-mannose 6-phosphate); CTP + D-fructose 1-phosphate -> CDP + D-fructose 1,6-bisphosphate (poor substrate); GTP + D-fructose 1-phosphate -> GDP + D-fructose 1,6-bisphosphate (35% of activity with ATP); ITP + D-fructose 1-phosphate -> IDP + D-fructose 1,6-bisphosphate (43% of activity with ATP); TTP + D-fructose 1-phosphate -> TDP + D-fructose 1,6-bisphosphate (poor substrate); UTP + D-fructose 1-phosphate -> UDP + D-fructose 1,6-bisphosphate (poor substrate)
Metals and ions: Mg2+ (required for activity)
Inhibitors (-): ATP (additional Mg2+ reverses; at a Mg2+/ATP ratio below 2); citrate; D-fructose 1,6-bisphosphate; D-fructose 6-phosphate; GTP (at a Mg2+/GTP ratio below 2); ITP (at a Mg2+/ITP ratio below 2); not inhibited by ATP; not inhibited by D-glucose 1-phosphate; not inhibited by D-glucose 6-phosphate; not inhibited by nucleoside monophosphates or diphosphates, D-mannose 6-phosphate, D-fructose, L-fructose 1-phosphate; not inhibited by phosphate, AMP
KM: 0.7 mM for ATP; 0.75 mM for D-Fructose 1-phosphate
Specific activity: 47 µmol/min/mg
Molecular weight: 75000 Da (gel filtration)
pH optimum: 7.5
pH range: 7-8.7 (approx. 80% of maximal activity at pH 7. approx. half-maximal activity at pH 8.7)
Storage: -20°C, 100 mM (NH4)2SO4, pH 7.5, at least 8 months; -20°C, crude enzyme extract prepared in water, at least 3 weeks

Baumann, L.; Baumann, P. Catabolism of D-fructose and D-ribose by Pseudomonas doudoroffii. II. Properties of 1-phosphofructokinase and 6-phosphofructokinase (1975), Arch. Microbiol., 105, 241-248.
Organisms: Oceanimonas doudoroffii
Protein: wild-type strain 75
Substrates and products: ATP + D-fructose 1-phosphate -> ADP + D-fructose 1,6-bisphosphate (no activity with D-fructose 6-phosphate); GTP + D-fructose 1-phosphate -> GDP + D-fructose 1,6-bisphosphate (69% of activity with ATP); ITP + D-fructose 1-phosphate -> IDP + D-fructose 1,6-bisphosphate (45% of activity with ATP)
Metals and ions: K+ (activation at 30 mM, inhibiton at 300 mM); Mg2+ (required for activity); Mg2+ (can replace Mn2+); Mg2+ (actual substrate: MgATP2-); Mn2+ (required for activity); not activated by Na+; NH4+ (stimulation)
Inhibitors (-): ADP (ATP reverses); ATP (at a Mg2+/ATP ratio below 2; free form); K+ (300 mM, activates at 30 mM); not inhibited by cAMP, pyruvate, phosphoenolpyruvate; not inhibited by citrate; not inhibited by CTP and UTP; not inhibited by D-fructose 6-phosphate; not inhibited by L-glutamate; not inhibited by phosphate, AMP; NaCl; SO42- (above 25 mM)
KM: 0.3 mM for D-Fructose 1-phosphate; 0.34 mM for ATP
Specific activity: 4.2 µmol/min/mg
pH optimum: 9
pH range: 7-8 (44% of maximal activity at pH 7 and 81% of maximal activity at pH 8)
Temperature optimum: 28 °C (assay at)
Storage: -15°C, 3 days, 70% loss of activity; 4°C, 1 week, about 30% loss of activity
Purification: partial

Hanson, T.E.; Anderson, R.L. D-fructose 1-phosphate kinase, a new enzyme instrumental in the metabolism of D-fructose (1966), J. Biol. Chem., 241, 1644-1645.
Organisms: Klebsiella aerogenes
Natural substrates and products: ATP + D-fructose 1-phosphate -> ADP + D-fructose 1,6-bisphosphate (inducible enzyme); ATP + D-fructose 1-phosphate -> ADP + D-fructose 1,6-bisphosphate (involved in D-fructose metabolism)
Substrates and products: ATP + D-fructose 1-phosphate -> ADP + D-fructose 1,6-bisphosphate (no activity with D-fructose 6-phosphate)
Metals and ions: Mg2+ (required for activity)
KM: 0.3 mM for D-Fructose 1-phosphate; 0.8 mM for ATP
Specific activity: 0.27 µmol/min/mg (activity in crude extracts)
Temperature optimum: 25 °C (assay at)
Purification: protamine sulfate, ammonium sulfate, heat, Sephadex G-100, DEAE-cellulose, partially purified

Reeves, R.E.; Warren, L.G.; Hsu, D.S. 1-Phosphofructokinase from an anaerobe (1966), J. Biol. Chem., 241, 1257-1261.
Organisms: [Clostridium] symbiosum
Natural substrates and products: ATP + D-fructose 1-phosphate -> ADP + D-fructose 1,6-bisphosphate (inducible enzyme)
Substrates and products: ATP + D-fructose 1-phosphate -> ADP + D-fructose 1,6-bisphosphate (no activity with D-fructose 6-phosphate); ATP + D-fructose 1-phosphate -> ADP + D-fructose 1,6-bisphosphate (no activity with sorbose 1-phosphate); GTP + D-fructose 1-phosphate -> GDP + D-fructose 1,6-bisphosphate; ITP + D-fructose 1-phosphate -> IDP + D-fructose 1,6-bisphosphate; UTP + D-fructose 1-phosphate -> UDP + D-fructose 1,6-bisphosphate
Metals and ions: Mg2+ (required for activity); Mn2+ (can replace Mg2+); Mn2+ (required for activity); not activated by Ca2+
Inhibitors (-): not inhibited by D-fructose 6-phosphate; not inhibited by sorbose 1-phosphate
Specific activity: 6.9-81.6 µmol/min/mg
Localisation: soluble
pH optimum: 8-8.8 (50% activity at pH 7.1)
Temperature optimum: 25 °C (assay at)
Stability: dialysis against water, 0.9% NaCl or buffer, stable to; partially purified enzyme withstands freeze-thawing, purified enzyme loses 50% of activity by freezing and thawing
Storage: 4°C, a few days
Purification: partial

Anderson, R.L.; Hanson, T.E.; Sapico, V. D-fructose-1-phosphate kinase (1975), Methods Enzymol., 42C, 63-66.
Organisms: Klebsiella aerogenes
Protein: fructose 6-phosphate kinase-deficient mutant of a uracil auxotroph of strain PRL-R3
Substrates and products: ATP + D-fructose 1-phosphate -> ADP + D-fructose 1,6-bisphosphate (no activity with D-fructose 6-phosphate); ATP + D-fructose 1-phosphate -> ADP + D-fructose 1,6-bisphosphate (no activity with D-glucose 6-phosphate, D-glucose 1-phosphate); ATP + D-fructose 1-phosphate -> ADP + D-fructose 1,6-bisphosphate (specific for D-fructose 1-phosphate, no activity with L-fructose 1-phosphate, D-fructose, D-mannose 6-phosphate); ATP + D-fructose 1-phosphate -> ADP + D-fructose 1,6-bisphosphate (no activity with sorbose 1-phosphate)
Metals and ions: K+ (40 mM, 3fold increase of activity); Mg2+ (required for activity); Mg2+ (maximal activity at a Mg2+/ATP ratio of at least 2)
KM: 0.3 mM for D-Fructose 1-phosphate (pH 7.5, 25°C)
Specific activity: 47 µmol/min/mg
Molecular weight: 75000 Da (gel filtration)
pH optimum: 7.5
Storage: -20°C, 100 mM (NH4)2SO4, pH 7.5, several months, no loss of activity

Van Hugo, H.; Gottschalk, G. Purification and properties of 1-phosphofructokinase from Clostridium pasteurianum (1974), Eur. J. Biochem., 48, 455-463.
Organisms: Clostridium pasteurianum
Substrates and products: ATP + D-fructose 1-phosphate -> ADP + D-fructose 1,6-bisphosphate; ITP + D-fructose 1-phosphate -> IDP + D-fructose 1,6-bisphosphate
Metals and ions: Co2+ (3 mM, 80% of activity with Mn2+); Fe2+ (3 mM, 50% of activity with Mn2+); Mg2+ (required for activity); Mg2+ (3 mM, 84% of activity with Mn2+); Mn2+ (can replace Mg2+); Mn2+ (required for activity); Zn2+ (3 mM, 34% of activity with Mn2+)
Inhibitors (-): ADP (competitive vs. ATP); ATP; CTP (if concentration exceeds Mg2+ concentration); Cu2+ (0.5 mM, 50% inhibition in the presence of 3 mM Mg2+); D-fructose 1,6-bisphosphate (noncompetitive vs. fructose 1-phosphate); GTP; Hg2+ (0.002 mM, 50% inhibition in the presence of 3 mM Mg2+); ITP; not inhibited by cAMP, pyruvate, phosphoenolpyruvate; not inhibited by citrate; not inhibited by D-fructose 6-phosphate; not inhibited by D-glucose 1-phosphate; not inhibited by D-glucose 6-phosphate; not inhibited by monovalent cations, glucose, ADPglucose, UDPglucose, NAD(H), NADP(H), dihydroxyacetone phosphate, glyceraldehyde 3-phosphate, 3-phosphoglycerate, CoA, acetyl-CoA, acetoacetyl-CoA; not inhibited by phosphate, AMP; Ni2+ (3 mM, 50% inhibition in the presence of 3 mM Mg2+); SO42-; UTP (if concentration exceeds Mg2+ concentration)
KM: 0.14 mM for ATP (pH 8.0, 25°C); 0.62 mM for D-Fructose 1-phosphate (pH 8.0, 25°C); 0.67 mM for ITP (pH 8.0, 25°C)
Subunits: dimer (1 * 21400 + 1 * 35500, SDS-PAGE, after treatment with 8 M urea and 2-mercaptoethanol); dimer (1 * 28500 + 1 * 40000, SDS-PAGE, after treatment with 2-mercaptoethanol)
Molecular weight: 21400 Da (1 * 21400 + 1 * 35500, SDS-PAGE, after treatment with 8 M urea and 2-mercaptoethanol); 28500 Da (1 * 28500 + 1 * 40000, SDS-PAGE, after treatment with 2-mercaptoethanol); 35500 Da (1 * 21400 + 1 * 35500, SDS-PAGE, after treatment with 8 M urea and 2-mercaptoethanol); 40000 Da (1 * 28500 + 1 * 40000, SDS-PAGE, after treatment with 2-mercaptoethanol); 62500 Da (low-speed sedimentation equilibrium); 63100 Da (gel filtration); 63200 Da (sucrose density gradient centrifugation)
pH optimum: 7.8-9.2
pH range: 7-9.8 (approx. half-maximal activity at pH 7 and 9.8)
Stability: freeze-thawing, stable to; Tris-HCl buffer in purification and electrophoresis leads to partial denaturation and loss of activity, stable in phosphate buffer
Storage: -20°C, 50 mM phosphate buffer, pH 7.5, 1 year, no loss of activity
Purification: CM-Sephadex, calcium phosphate gel, Sephadex G-100, DEAE-Sephadex, hydroxyapatite

Du Toit, P.J.; Potgieter, D.J.J.; De Villiers, V. Properties of 1-phosphofructokinase isolated from Clostridium pasteurianum (1972), Enzymologia, 43, 285-300.
Organisms: Clostridium pasteurianum
Substrates and products: ATP + D-fructose 1-phosphate -> ADP + D-fructose 1,6-bisphosphate
Metals and ions: Mg2+ (required for activity); Mn2+ (required for activity)
pI: 6.5 (isoelectric focusing)

Buschmeier, B.; Hengstenberg, W.; Deutscher, J. Purification and properties of 1-phosphofructokinase from Escherichia coli (1985), FEMS Microbiol. Lett., 29, 231-235.
Organisms: Escherichia coli
Protein: K12 strain jOD5
Substrates and products: ATP + D-fructose 1-phosphate -> ADP + D-fructose 1,6-bisphosphate (no activity with D-fructose 6-phosphate); ATP + D-fructose 1-phosphate -> ADP + D-fructose 1,6-bisphosphate (no activity with D-glucose 6-phosphate, D-glucose 1-phosphate); CTP + D-fructose 1-phosphate -> CDP + D-fructose 1,6-bisphosphate (10% of activity with ATP); GTP + D-fructose 1-phosphate -> GDP + D-fructose 1,6-bisphosphate (60% of activity with ATP); UTP + D-fructose 1-phosphate -> UDP + D-fructose 1,6-bisphosphate (20% of activity with ATP)
Metals and ions: Co2+ (5 mM, 25% of activity with Mg2+); Mg2+ (required for activity); Mn2+ (required for activity); Mn2+ (5 mM, 50% of activity with Mg2+); not activated by Ca2+, Cu2+ and Fe2+
Inhibitors (-): ADP (kinetics); D-fructose 1,6-bisphosphate (kinetics); not inhibited by D-fructose 6-phosphate; not inhibited by D-glucose 1-phosphate; not inhibited by D-glucose 6-phosphate; phenylmethanesulfonyl fluoride (1 mM, 65% irreversible inhibition, 1.5 M ATP protect)
Ki: 0.28 mM for ADP (pH 7.6, 37°C); 6.1 mM for D-fructose-1,6-bisphosphate (pH 7.6, 37°C)
KM: 0.12 mM for ATP (pH 7.6, 37°C); 0.25 mM for D-Fructose 1-phosphate (pH 7.6, 37°C)
Subunits: dimer (2 * 30000, SDS-PAGE)
Molecular weight: 30000 Da (2 * 30000, SDS-PAGE); 57000 Da (gel filtration)
pH optimum: 7.8 (50 mM Tris-HCl); 8.5 (50 mM NH4HCO3)
Temperature optimum: 37 °C (assay at)
Purification: DEAE-cellulose, ammonium sulfate, hydroxylapatite, Sephadex G-75, DEAE-cellulose

Bang, S.S.; Baumann, P.; Sawyer, M.H. Properties of 1-phosphofructokinase from Pseudomonas putida (1977), Can. J. Microbiol., 23, 721-725.
Organisms: Pseudomonas putida
Natural substrates and products: ATP + D-fructose 1-phosphate -> ADP + D-fructose 1,6-bisphosphate (sole pathway of D-fructose metabolism in several Pseudomonas species)
Substrates and products: ATP + D-fructose 1-phosphate -> ADP + D-fructose 1,6-bisphosphate; GTP + D-fructose 1-phosphate -> GDP + D-fructose 1,6-bisphosphate; ITP + D-fructose 1-phosphate -> IDP + D-fructose 1,6-bisphosphate
Metals and ions: K+ (30-50 mM, 2.3fold activation); Mg2+ (required for activity); Mg2+ (sigmoidal response, maximal activity at 5 mM); Mg2+ (actual substrate: MgATP2-); not activated by phosphate; Na+ (30-50 mM, 1.5fold activation); NH4+ (30-50 mM, 1.5fold activation)
Activators (+): no activation by pyruvate, phosphoenolpyruvate, AMP, cAMP, citrate, fructose 6-phosphate, glucose 6-phosphate, 6-phosphogluconate or 2-keto-3-deoxy-6-phosphogluconate
Inhibitors (-): ADP (2 mM, 45% inhibition, 5 mM ATP completely relieves inhibition); ATP (at a Mg2+/ATP ratio below 2; free form); not inhibited by 6-phosphogluconate, 2-oxo-3-deoxy-6-phosphogluconate; not inhibited by cAMP, pyruvate, phosphoenolpyruvate; not inhibited by citrate; not inhibited by CTP and UTP; not inhibited by D-fructose 6-phosphate; not inhibited by D-glucose 6-phosphate; not inhibited by phosphate, AMP; SO42-
KM: 0.16 mM for D-Fructose 1-phosphate (pH 8.0, 25°C); 0.19 mM for D-Fructose 1-phosphate (pH 9.0, 25°C); 0.41 mM for ATP (pH 8.0, 25°C)
Specific activity: 4.02 µmol/min/mg
pH optimum: 9
pH range: 5.5-10.2 (very low activity at pH 5.5, approx. half-maximal activity at pH 6.3 and pH 10.2)
Temperature optimum: 25 °C (assay at)
Storage: 4°C, 0.8-1.3 mg protein/ml in 50 mM phosphate buffer, pH 7, 0.5 mM dithiothreitol, 5-10% loss of activity
Purification: ammonium sulfate, DEAE-Sephadex, partially purified

Veiga-da-Cunha, M.; Houyoux, A.; Van Schaftingen, E. Overexpression and purification of fructose-1-phosphate kinase from Escherichia coli: Application to the assay of fructose 1-phosphate (2000), Protein Expr. Purif., 19, 48-52.
Organisms: Escherichia coli
Substrates and products: ATP + D-fructose 1-phosphate -> ADP + D-fructose 1,6-bisphosphate
Metals and ions: K+ (50 mM, 3fold increase of maximal activity)
KM: 0.13 mM for D-Fructose 1-phosphate (pH 7.1, 30°C, in the presence of 50 mM KCl); 0.35 mM for ATP (pH 7.1, 30°C, in the presence of 5 mM KCl); 0.36 mM for fructose 1-phosphate (pH 7.1, 30°C, in the absence of KCl); 0.6 mM for ATP (pH 7.1, 30°C, in the presence of 50 mM KCl)
Subunits: dimer (2 * 34000, recombinant enzyme, SDS-PAGE)
Molecular weight: 34000 Da (2 * 34000, recombinant enzyme, SDS-PAGE)
Storage: -80°C, 20% glycerol, 2 years, no loss of activity
Cloning: overexpression in Escherichia coli
Purification: ammonium sulfate, Sephadex G25, DEAE-Sepharose

Hagopian, K.; Ramsey, J.J.; Weindruch, R. Fructose metabolizing enzymes from mouse liver: influence of age and caloric restriction (2005), Biochim. Biophys. Acta, 1721, 37-43.
Organisms: Mus musculus
Protein: young and old mice with and without caloric restriction
Natural substrates and products: ATP + D-fructose 1-phosphate -> ADP + D-fructose 1,6-bisphosphate (key enzyme of glucose metabolism)
Substrates and products: ATP + D-fructose 1-phosphate -> ADP + D-fructose 1,6-bisphosphate
Source tissue: liver (no activity differences between caloric restriction and control in young mice, increased activity in caloric restriction old mice)

Barriere, C.; Veiga-da-Cunha, M.; Pons, N.; Guedon, E.; van Hijum, S.A.; Kok, J.; Kuipers, O.P.; Ehrlich, D.S.; Renault, P. Fructose utilization in Lactococcus lactis as a model for low-GC gram-positive bacteria: its regulator, signal, and DNA-binding site (2005), J. Bacteriol., 187, 3752-3761.
Organisms: Lactococcus lactis, Lactococcus lactis JIM8240
Substrates and products: ATP + D-fructose 1-phosphate -> ADP + D-fructose 1,6-bisphosphate [Lactococcus lactis, Lactococcus lactis JIM8240]
Cofactors: ATP [Lactococcus lactis]
Names used: FruC [Lactococcus lactis]

Su, Y.; Blake-Palmer, K.G.; Sorrell, S.; Javid, B.; Bowers, K.; Zhou, A.; Chang, S.H.; Qamar, S.; Karet, F.E. Human H+ATPase a4 subunit mutations causing renal tubular acidosis reveal a role for interaction with phosphofructokinase-1 (2008), Am. J. Physiol. Renal Physiol., 295, F950-F958.
Organisms: Homo sapiens
Natural substrates and products: important role for PFK-1 in normal proton pump function. Loss of a-subunit/PFK-1 interaction is likely to decrease the stability of the metabolon formed by various H+ATPase subunits (notably E and a) and glycolytic components (aldolase and PFK-1)
Names used: PFK-1; phosphofructokinase-1

Martinez-Costa, O.H.; Sanchez-Martinez, C.; Sanchez, V.; Aragon, J.J. Chimeric phosphofructokinases involving exchange of the N- and C-terminal halves of mammalian isozymes: implications for ligand binding sites (2007), FEBS Lett., 581, 3033-3038.
Organisms: Homo sapiens
Inhibitors (-): MgATP2-
KM: Km-values of chimeric enzymes
Source tissue: ascites tumor cell; muscle
Variants: construction of two chimeric phosphofructokinases in which the N- and C-terminal halves of human muscle and ascites tumor cells are exchanged
Cloning: wild-type and chimeric enzymes are expressed in a PFK-deficient Saccharomyces cerevisiae strain
Purification: chimeric enzyme
Names used: PFK

Peskov, K.; Goryanin, I.; Demin, O. Kinetic model of phosphofructokinase-1 from Escherichia coli (2008), J. Bioinform. Comput. Biol., 6, 843-867.
Organisms: Escherichia coli
Names used: phosphofructokinase-1

Deng, H.; Yu, F.; Chen, J.; Zhao, Y.; Xiang, J.; Lin, A. Phosphorylation of Bad at Thr-201 by JNK1 promotes glycolysis through activation of phosphofructokinase-1 (2008), J. Biol. Chem., 283, 20754-20760.
Organisms: Mus musculus
Natural substrates and products: ATP + D-fructose 1-phosphate -> ADP + D-fructose 1,6-bisphosphate (phosphorylation of Bad by JNK1 is required for glycolysis through activation of phosphofructokinase-1, one of the key enzymes that catalyze glycolysis)
Source tissue: FL5.12 cell
Names used: PFK-1; phosphofructokinase-1

Russell, P.; Williams, A.; Marquez, K.; Tahir, Z.; Hosseinian, B.; Lam, K. Some characteristics of rabbit muscle phosphofructokinase-1 inhibition by ascorbate (2008), J. Enzyme Inhib. Med. Chem., 23, 411-417.
Organisms: Oryctolagus cuniculus
Inhibitors (-): ascorbate (inhibition is dependent on concentration of PFK-1. No inhibition above 200 nM PFK-1. It is concluded that ascorbate inhibits PFK-1 dimer (and perhaps monomers) but not PFK-1 tetramers)
Source tissue: muscle
Names used: PFK-1

Pickl, A.; Johnsen, U.; Schoenheit, P. Fructose degradation in the haloarchaeon Haloferax volcanii involves a bacterial type phosphoenolpyruvate-dependent phosphotransferase system, fructose-1-phosphate kinase, and class II fructose-1,6-bisphosphate aldolase (2012), J. Bacteriol., 194, 3088-3097.
Organisms: Haloferax volcanii, Haloferax volcanii H1209
Protein: pfkB (D4GYE6) [Haloferax volcanii, Haloferax volcanii H1209]
Natural substrates and products: ATP + D-fructose 1-phosphate -> ADP + D-fructose 1,6-bisphosphate (physiological substrate, the enzyme exhibits a36fold higher catalytic efficiency towards D-fructose 1-phosphate compared to D-fructose 6-phosphate) [Haloferax volcanii, Haloferax volcanii H1209]; ATP + D-fructose 6-phosphate -> ADP + ? (physiological substrate, the enzyme exhibits a36fold higher catalytic efficiency towards D-fructose 1-phosphate compared to D-fructose 6-phosphate) [Haloferax volcanii, Haloferax volcanii H1209]
Metals and ions: K+ (the enzyme shows the highest activity at about 0.5M KCl) [Haloferax volcanii]
KM: 0.08 mM for ATP (in 100 mM Tris-HCl, pH 7.5, 7 mM MgCl2, 0.5 M KCl, at 42°C) [Haloferax volcanii]; 0.31 mM for D-Fructose 1-phosphate (in 100 mM Tris-HCl, pH 7.5, 7 mM MgCl2, 0.5 M KCl, at 42°C) [Haloferax volcanii]; 1.12 mM for D-fructose 6-phosphate (in 100 mM Tris-HCl, pH 7.5, 7 mM MgCl2, 0.5 M KCl, at 42°C) [Haloferax volcanii]
kcat/KM: 34 mM-1 s-1 for D-fructose 6-phosphate (in 100 mM Tris-HCl, pH 7.5, 7 mM MgCl2, 0.5 M KCl, at 42°C) [Haloferax volcanii]; 1200 mM-1 s-1 for D-Fructose 1-phosphate (in 100 mM Tris-HCl, pH 7.5, 7 mM MgCl2, 0.5 M KCl, at 42°C) [Haloferax volcanii]
Function: metabolism (the enzyme is involved in fructose catabolism) [Haloferax volcanii]
Expression: up-regulated (enzyme expression is specifically upregulated in fructose-grown cells) [Haloferax volcanii]
Subunits: homodimer (2 * 38000, SDS-PAGE) [Haloferax volcanii]
Molecular weight: 38000 Da (2 * 38000, SDS-PAGE) [Haloferax volcanii]; 70000 Da (gel filtration) [Haloferax volcanii]
pH optimum: 7.5-9 [Haloferax volcanii]
Purification: Ni-NTA column chromatography and Superdex 200 gel filtration [Haloferax volcanii]
Names used: 1-PFK [Haloferax volcanii]; fructose-1-phosphate kinase [Haloferax volcanii]; pfkB [Haloferax volcanii]

Rangaswamy, V.; Altekar, W. Characterization of 1-phosphofructokinase from halophilic archaebacterium Haloarcula vallismortis (1994), Biochim. Biophys. Acta, 1201, 106-112.
Organisms: Haloarcula vallismortis, Haloarcula vallismortis ATCC 34679
Substrates and products: ATP + D-fructose 1-phosphate -> ADP + D-fructose 1,6-bisphosphate [Haloarcula vallismortis, Haloarcula vallismortis ATCC 34679]; CTP + D-fructose 1-phosphate -> CDP + D-fructose 1,6-bisphosphate (besides ATP, pyridine nucleotides such as CTP and TTP are equally effective phosphoryl donors. GTP and UTP can contribute only 60% of the activity) [Haloarcula vallismortis, Haloarcula vallismortis ATCC 34679]; GTP + D-fructose 1-phosphate -> GDP + D-fructose 1,6-bisphosphate (besides ATP, pyridine nucleotides such as CTP and TTP are equally effective phosphoryl donors. GTP and UTP can contribute only 60% of the activity) [Haloarcula vallismortis, Haloarcula vallismortis ATCC 34679]; TTP + D-fructose 1-phosphate -> TDP + D-fructose 1,6-bisphosphate (besides ATP, pyridine nucleotides such as CTP and TTP are equally effective phosphoryl donors. GTP and UTP can contribute only 60% of the activity) [Haloarcula vallismortis, Haloarcula vallismortis ATCC 34679]; UTP + D-fructose 1-phosphate -> UDP + D-fructose 1,6-bisphosphate (besides ATP, pyridine nucleotides such as CTP and TTP are equally effective phosphoryl donors. GTP and UTP can contribute only 60% of the activity) [Haloarcula vallismortis, Haloarcula vallismortis ATCC 34679]
Metals and ions: CsCl (stimulates) [Haloarcula vallismortis]; KCl (stimulates, optimal concentration: 1.2 M) [Haloarcula vallismortis]; Mg2+ (is the most active divalent cation and can not be replaced either by Mn2+ or any other divalent cation. The optimal ratio of ATP/Mg2+ is 1:1) [Haloarcula vallismortis]; NaCl (50% of the stimulation compared to KCl) [Haloarcula vallismortis]; NH4Cl (activation below 0.8 mM, inhibition above 0.8 M) [Haloarcula vallismortis]; RbCl (stimulates) [Haloarcula vallismortis]
Activators (+): reduced glutathione (serves as the best sulphydryl compound for optimum activity. Cysteine, 2-mercaptoethanol and dithiothreitol can substitute for glutathione contributing about 80% of the activity) [Haloarcula vallismortis]
Inhibitors (-): 4-chloromercuribenzoate [Haloarcula vallismortis]; 5,5'-dithiobis(2-nitrobenzoic acid) [Haloarcula vallismortis]; ADP (competitive) [Haloarcula vallismortis]; DTNB [Haloarcula vallismortis]; LiCl [Haloarcula vallismortis]; NH4Cl (activation below 0.8 mM, inhibition above 0.8 M) [Haloarcula vallismortis]
Ki: 0.68 mM for ADP (pH 7.5, 37°C) [Haloarcula vallismortis]
KM: 0.8 mM for D-Fructose 1-phosphate (pH 7.5, 37°C) [Haloarcula vallismortis]; 1.44 mM for ATP (pH 7.5, 37°C) [Haloarcula vallismortis]
Subunits: monomer (SDS-PAGE) [Haloarcula vallismortis]
Molecular weight: 76000 Da (gel filtration, sucrose density gradient ultracentrifugation) [Haloarcula vallismortis]
pH optimum: 10.7 (steady increase in activity from pH 7.5 to 10.7. Activity at pHs above 10.7 are not tested due to limitations of the assay system) [Haloarcula vallismortis]
pH range: 7.5-10.7 (steady increase in activity from pH 7.5 to 10.7. Activity at pHs above 10.7 are not tested due to limitations of the assay system) [Haloarcula vallismortis]
Temperature optimum: 37 °C (assay at) [Haloarcula vallismortis]
Thermal stability: 25 °C (pH 9.0, 0.1 M KCl, 50 mM Tris-HCl, 80% loss of activity after 2 h. The enzyme is fully active for more than 2 months in 2.5 M KCl/50 mM Tris-HCl buffer, pH 9.0. Phosphate at 50 mM concentration stabilizes the enzyme against inactivation in 0.1 M KCI for about 24 h. (NH4)2SO4 though inhibitory for expression of the enzyme activity is stabilizing) [Haloarcula vallismortis]
Names used: 1PFK [Haloarcula vallismortis]

Funato, Y.; Hayashi, T.; Irino, Y.; Takenawa, T.; Miki, H. Nucleoredoxin regulates glucose metabolism via phosphofructokinase 1 (2013), Biochem. Biophys. Res. Commun., 440, 737-742.
Organisms: Mus musculus
Function: physiological function (nucleoredoxin, a thioredoxin-related oxidoreductase, is a interacting partner of PFK1. NRX binds directly to PFK1, and endogenous NRX and PFK1 interact in vivo. In NRX-/- mouse embryonic fibroblasts, the oligomerization status of PFK1 is altered and the catalytic activity of PFK1 is decreased. NRX deficiency augments levels of NADPH and reduced glutathione. NRX -/- mouse embryonic fibroblasts are significantly more resistant to oxidative stress than NRX+/+ mouse embryonic fibroblasts)
Source tissue: blood platelet; fibroblast; liver; muscle
Names used: PFK1

Chan, C.Y.; Parra, K.J. Yeast phosphofructokinase-1 subunit Pfk2p is necessary for pH homeostasis and glucose-dependent vacuolar ATPase reassembly (2014), J. Biol. Chem., 289, 19448-19457.
Organisms: Saccharomyces cerevisiae, Saccharomyces cerevisiae BY4742
Function: physiological function (both phosphofructokinase-1 subunits Pfk1 and Pfk2 coimmunoprecipitate with vacuolar ATPase in wild-type cells. Upon deletion of one subunit, the other subunit retains binding to V-ATPase. Mutants lacking Pfk1 or Pfk2 grow on glucose and assemble wild-type levels of V-ATPase pumps at the membrane. The pfk2 mutant cells exhibit a partial vacuolar membrane ATPase-deficinet growth phenotype. In vitro ATP-hydrolysis and proton transport are reduced by 35% in Pfk2 mutant membrane fractions, they are normal in pfk1 mutants. In vivo, the Pfk1 and Pfk2 mutant vacuoles are alkalinized and the cytosol acidified. The pH alterations are more dramatic in Pfk2 than Pfk1 mutants at steady state and after readdition of glucose to glucose-deprived cells. Glucose-dependent reassembly is 50% reduced in Pfk2 mutants, and the vacuolar lumen is not acidified after reassembly. Regulator of ATPase of vaculoe and endosome RAVE-assisted glucose-dependent reassembly and/or glucose signals are disturbed in Pfk2 mutants) [Saccharomyces cerevisiae]
Names used: PFK1 [Saccharomyces cerevisiae]; PFK2 [Saccharomyces cerevisiae]